Causal activity model. Organism: Homo sapiens, Vaccinia virus WR.

1. protein sequestering activity, enabled by OPG045 [direct assay: PMID 16439990]
   input: BAK1 [PMID 16439990]
   occurs in: mitochondrion [PMID 16439990]
   part of: symbiont-mediated suppression of host apoptosis [PMID 16439990]
   directly negatively regulates (-) step 2 (BAK1 porin activity) [direct assay: PMID 16439990]

2. porin activity, enabled by BAK1 [direct assay: PMID 22006182]
   occurs in: mitochondrial outer membrane [PMID 22006182]
   part of: intrinsic apoptotic signaling pathway [PMID 22006182]
   is causally upstream of, positive effect (+) step 3 (CASP9 cysteine-type endopeptidase activity) [direct assay: PMID 22006182]

3. cysteine-type endopeptidase activity, enabled by CASP9 [direct assay: PMID 16920334]
   input: CASP3 [PMID 34472839]
   occurs in: mitochondrion [PMID 12782307]
   part of: intrinsic apoptotic signaling pathway [PMID 10206961]
   directly positively regulates (+) step 4 (CASP3 cysteine-type endopeptidase activity) [direct assay: PMID 16920334]

4. cysteine-type endopeptidase activity, enabled by CASP3 [direct assay: PMID 16920334]
   occurs in: cytoplasm [PMID 17167422]
   part of: intrinsic apoptotic signaling pathway [PMID 15565177]

Gene products: BAK1, CASP3, CASP9, OPG045

Model: Poxvirus-OPG045 inhibition of host BAK-mediated apoptosis (Human-Poxvirus)